Target: STAG2
Organism: Homo sapiens
Identifier: Q8N3U4
Protein name: Cohesin subunit SA-2

Regulation collected from pathway and interaction resources:
- PLK1 (Serine/threonine-protein kinase PLK1) activates (majority of sources) or inhibits STAG2 [ACSN, SIGNOR, SPIKE, Wang; PMID 18931676, 19270156, 19622404, 19686080, 15737063, 18616427]
- ESPL1 (Separin) activates (majority of sources) or inhibits STAG2 [ACSN, Wang; PMID 12297314, 17604273, 19342897, 19758559, 20144767]
- ATR (Serine/threonine-protein kinase ATR) acts on STAG2 [SPIKE; PMID 17478428]
- SSU72 (RNA polymerase II subunit A C-terminal domain phosphatase SSU72) activates STAG2 [SIGNOR; PMID 20818333]
- AR (Androgen receptor) regulates transcription of STAG2 [HTRIdb; PMID 20610535]
- FOXP3 (Forkhead box protein P3) regulates transcription of STAG2 [HTRIdb; PMID 20554955]
- hsa-miR-409-3p targets the mRNA of STAG2 [miRTarBase; PMID 25065597]
- Small molecules without a cited paper, each acts on STAG2: 42611257 [CancerDrugsDB]
- Dephosphorylation at Thr1109 by PLK1 [SIGNOR; PMID 15737063]
- Dephosphorylation at Ser1137 by PLK1 [SIGNOR; PMID 15737063]
- Dephosphorylation at Ser1224 by PLK1 [SIGNOR; PMID 15737063]; SSU72 [SIGNOR; PMID 20818333]
- Binding partners, no direction known: CDCA5 [HINT, Wang; PMID 29263825, 33961781, 35271311]; PDS5A [HINT, IntAct, SPIKE; PMID 15855230, 17113138, 29263825, 29867216, 35271311]; PDS5B [HINT, IntAct, SPIKE; PMID 15855230, 17113138, 29867216, 35271311]; SGO1 [HINT, IntAct; PMID 23242214, 25173175, 29263825, 37081319]; SMC1A [HINT, IntAct, SPIKE, Wang; PMID 17112726, 17113138, 19629043, 23242214, 26496610, 29263825, 29867216, 35271311, 17145710]; SMC3 [HINT, IntAct, SPIKE, Wang; PMID 15737063, 15855230, 17113138, 17349791, 17962804, 18235444, 19629043, 22885700, 26496610, 29263825, 29867216, 35271311, 17145710]; STAG1 [HINT, HPRD, IntAct, Wang; PMID 17962804, 29867216, 35271311, 11076961, 30021884]; WAPL [HINT, IntAct, SPIKE; PMID 17112726, 17113138, 25173175, 29263825, 29867216, 35271311, 17145710]

Intercellular roles and location: intracellular